Cardiac mitochondrion model: Folate Metabolism
Organism: Homo sapiens
1 reaction.
The model file names no subsystems; reactions are grouped by the subsystem or pathway that their identifiers have in BiGG, VMH, KEGG or MetaCyc, so a group may be only a fragment of its pathway.

reaction | equation | compartment | EC | gene rule | PMID
THFATm: Tetrahydrofolate aminomethyltransferase  mitochondrial | H2O + 5,10-Methenyltetrahydrofolate => 5-Formyltetrahydrofolate + H+ | mitochondrion | 2.1.2.10 | - | -